Organism: Aggregatibacter actinomycetemcomitans (Actinobacillus actinomycetemcomitans) (Haemophilus actinomycetemcomitans)

Sub-pathway: CoA from (R)-pantothenate
Step 5 of 5: Dephospho-CoA kinase, gene coaE, UniProt Q9JRM6, EC 2.7.1.24
  3'-dephospho-CoA + ATP = ADP + CoA + H(+) [RHEA:18245]
  Location: Cytoplasm
  Function: Catalyzes the phosphorylation of the 3'-hydroxyl group of dephosphocoenzyme A to form coenzyme A.
  Evidence for the pathway: by sequence model

Pathway: coenzyme A biosynthesis (cofactor biosynthesis) in Aggregatibacter actinomycetemcomitans (Actinobacillus actinomycetemcomitans) (Haemophilus actinomycetemcomitans).
